A lipid-related gene of Arabidopsis thaliana (LIPID MAPS Proteome Database).

EC Number: 3.1.1.-
Similarity: Belongs to the 'GDSL' lipolytic enzyme family. {ECO:0000305}.
Subcellular Location: Secreted {ECO:0000305}.
GO function: hydrolase activity, acting on ester bonds (IEA)
GO process: lipid catabolic process (IEA)
GO component: chloroplast stroma (IDA); extracellular region (IEA)
Domains: Lipase, GDSL

Together, these records describe AT1G09390, GDSL esterase/lipase (Arabidopsis thaliana).